Increase, Oxidative Stress leads to Increase, Apoptosis
Key event relationship 3270, AOP-Wiki
Upstream event: Increase, Oxidative Stress
Downstream event: Increase, Apoptosis

Part of:
- Ionizing radiation leads to reduced reproduction in Eisenia fetida via reduced spermatogenesis and cocoon hatchability (AOP 444)
- Nrf2 inhibition leading to vascular disrupting effects through activating apoptosis signal pathway and mitochondrial dysfunction (AOP 509)